Compound: 3-(3,4-Dihydroxyphenyl)pyruvate
KEGG compound C04045
Also called: 3,4-Dihydroxyphenylpyruvate

[Properties]
Formula: C9H8O5
Exact mass: 196.0372
Mol weight: 196.16

[Reactions]
3,4-Dihydroxy-L-phenylalanine + 2-Oxoglutarate <=> 3-(3,4-Dihydroxyphenyl)pyruvate + L-Glutamate (R02077, EC 2.6.1.49)
(R)-3-(3,4-Dihydroxyphenyl)lactate + NAD+ <=> 3-(3,4-Dihydroxyphenyl)pyruvate + NADH + H+ (R03373, EC 1.1.1.237)
2 3,4-Dihydroxy-L-phenylalanine + Oxygen <=> 2 3-(3,4-Dihydroxyphenyl)pyruvate + 2 Ammonia (R08920, EC 1.13.12.15)
(R)-3-(3,4-Dihydroxyphenyl)lactate + NADP+ <=> 3-(3,4-Dihydroxyphenyl)pyruvate + NADPH + H+ (R12252, EC 1.1.1.237)

[Pathways]
Tyrosine metabolism (map00350)
Metabolic pathways (map01100)

[Cross-references]
PubChem: 6746
ChEBI: 19891
J-GLOBAL: J506.232B
